Albumin
KEGG drug group DG00179

## Members
* D02792  Albumin human (USP)  <US>
* D02788  Albumin aggregated (USAN)
* D05424  Human serum albumin (genetical recombination) (JAN)  <JP>

## Comment
* ATC code: B05AA01
